L-histidine degradation into L-glutamate in Salmonella agona (strain SL483)

Class: Amino-acid degradation

Sub-pathway: N-formimidoyl-L-glutamate from L-histidine
Step 1 of 3: Histidine ammonia-lyase, gene hutH (SeAg_B0827), UniProt B5F069, EC 4.3.1.3
  L-histidine = trans-urocanate + NH4(+) [RHEA:21232]
  Location: Cytoplasm
  Evidence for the pathway: by sequence model
Step 2 of 3: Urocanate hydratase, gene hutU (SeAg_B0826), UniProt B5F068, EC 4.2.1.49
  4-imidazolone-5-propanoate = trans-urocanate + H2O [RHEA:13101]
  Cofactors: NAD(+)
  Location: Cytoplasm
  Evidence for the pathway: by sequence model
Step 3 of 3: Imidazolonepropionase, gene hutI (SeAg_B0823), UniProt B5F065, EC 3.5.2.7
  4-imidazolone-5-propanoate + H2O = N-formimidoyl-L-glutamate [RHEA:23660]
  Cofactors: Zn(2+), Fe(3+)
  Location: Cytoplasm
  Function: Catalyzes the hydrolytic cleavage of the carbon-nitrogen bond in imidazolone-5-propanoate to yield N-formimidoyl-L-glutamate. It is the third step in the universal histidine degradation pathway.
  Evidence for the pathway: by sequence model

Sub-pathway: L-glutamate from N-formimidoyl-L-glutamate (hydrolase route)
Step 1 of 1: Formimidoylglutamase, gene hutG (SeAg_B0824), UniProt B5F066, EC 3.5.3.8
  N-formimidoyl-L-glutamate + H2O = formamide + L-glutamate [RHEA:22492]
  Cofactors: Mn(2+)
  Evidence for the pathway: by sequence model
